STAT5B: innate immunity interactions
Curated in InnateDB. Organism: Homo sapiens.

- CISH interacts with STAT5B (transcriptional regulation; CISH dna). electrophoretic mobility shift assay, megakaryocytic leukemia cell line, PMID 9742102
- CRKL physically interacts with STAT5B (physical interaction). coimmunoprecipitation, B cell, Burkitt lymphoma cell line, PMID 9872990
- IL2RB interacts with STAT5B (physical association; IL2RB dna). chromatin immunoprecipitation assay, T cell, PMID 21516110
- IL4R interacts with STAT5B (physical association; IL4R dna). chromatin immunoprecipitation assay, T cell, peripheral blood, PMID 18820682
- INSR physically interacts with STAT5B (physical interaction). two hybrid, PMID 9428692
- IRF1 interacts with STAT5B (physical association; IRF1 dna). unspecified method, PMID 9551929; chromatin immunoprecipitation assay, T cell, PMID 21516110
- Il4ra interacts with STAT5B (physical association; Il4ra dna). electrophoretic mobility supershift assay, T cell, peripheral blood, PMID 18820682
- KIT physically interacts with STAT5B (physical interaction). coimmunoprecipitation, megakaryocytic leukemia cell line, PMID 10358045; enzymatic study, PMID 17554063
- MAF interacts with STAT5B (physical association; MAF dna). chromatin immunoprecipitation assay, CD4-positive, alpha-beta T cell, peripheral blood mononuclear cell, PMID 21876034
- STAT5B interacts with CCR5 (physical association). coimmunoprecipitation, kidney cell line, PMID 11350939; affinity chromatography technology, PMID 11350939
- STAT5B interacts with DIDO1 (physical association; DIDO1 dna). chromatin immunoprecipitation array, CD4-positive, alpha-beta T cell, peripheral blood, PMID 24497979
- STAT5B interacts with DOCK8 (physical association; DOCK8 dna). chromatin immunoprecipitation array, CD4-positive, alpha-beta T cell, peripheral blood, PMID 24497979
- STAT5B interacts with FOSL2 (physical association; FOSL2 dna). chromatin immunoprecipitation assay, T cell, peripheral blood mononuclear cell, PMID 24587342
- STAT5B interacts with FOXP3 (physical association; FOXP3 dna). chromatin immunoprecipitation array, CD4-positive, alpha-beta T cell, peripheral blood, PMID 24497979
- STAT5B interacts with IL2RA (physical association). electrophoretic mobility supershift assay, leukocyte, peripheral blood, PMID 8896456; unspecified method, PMID 9395528; chromatin immunoprecipitation array, CD4-positive, alpha-beta T cell, peripheral blood, PMID 24497979
- STAT5B interacts with IL2RA (physical association; IL2RA dna). electrophoretic mobility supershift assay, leukocyte, peripheral blood, PMID 8896456; unspecified method, PMID 9395528; chromatin immunoprecipitation array, CD4-positive, alpha-beta T cell, peripheral blood, PMID 24497979
- STAT5B interacts with LNPEP (physical association; LNPEP dna). chromatin immunoprecipitation array, CD4-positive, alpha-beta T cell, peripheral blood, PMID 24497979
- STAT5B interacts with PTGER1 (physical association; PTGER1 dna). chromatin immunoprecipitation array, CD4-positive, alpha-beta T cell, peripheral blood, PMID 24497979
- STAT5B interacts with SKAP1 (physical association; SKAP1 dna). chromatin immunoprecipitation array, CD4-positive, alpha-beta T cell, peripheral blood, PMID 24497979
- STAT5B interacts with SNX9 (physical association; SNX9 dna). chromatin immunoprecipitation array, CD4-positive, alpha-beta T cell, peripheral blood, PMID 24497979
- STAT5B interacts with TBX21 (physical association; TBX21 dna). chromatin immunoprecipitation assay, T cell, PMID 21516110
- STAT5B interacts with TNFSF10 (physical association; TNFSF10 dna). chromatin immunoprecipitation array, CD4-positive, alpha-beta T cell, peripheral blood, PMID 24497979
- STAT5B interacts with UGCG (physical association; UGCG dna). chromatin immunoprecipitation array, CD4-positive, alpha-beta T cell, peripheral blood, PMID 24497979
- STAT5B physically interacts with CCND1 (physical interaction; CCND1 dna). electrophoretic mobility supershift assay, megakaryocytic leukemia cell line, PMID 14645506; affinity chromatography technology, megakaryocytic leukemia cell line, PMID 14645506
- STAT5B physically interacts with POU2F1 (physical interaction). gst pull down, megakaryocytic leukemia cell line, PMID 14645506
- STAT5B physically interacts with PTK6 (physical interaction). in-gel kinase assay, PMID 17997837
- STAT5B physically interacts with PTPN1 (physical interaction). peptide array, PMID 12237455; filter binding, PMID 12237455; unspecified method, PMID 12237455
- STAT5B physically interacts with STAT1 (physical interaction). coimmunoprecipitation, megakaryocytic leukemia cell line, PMID 10358045
- STAT5B physically interacts with STAT3 (physical interaction). coimmunoprecipitation, T cell, peripheral blood mononuclear cell, PMID 9398404
- STAT5B physically interacts with STAT5A (physical interaction). coimmunoprecipitation, megakaryocytic cell line, PMID 10358045; coimmunoprecipitation, T cell, peripheral blood mononuclear cell, PMID 9398404
- STAT5B physically interacts with STAT5B (physical interaction). coimmunoprecipitation, kidney cell line, PMID 9428692; electrophoretic mobility shift assay, PMID 10594041
- STAT5B physically interacts with Socs3 (physical interaction; Socs3 dna). electrophoretic mobility shift assay, fibroblast, kidney, PMID 10821852
- TYK2 physically interacts with STAT5B (physical interaction). coimmunoprecipitation, myoblast, acute myeloid leukemia cell line, PMID 9872990